RHEA:57068: 3-oxoisoapionate kinase

Enzyme classification: EC 2.7.1.231, 3-oxoisoapionate kinase
Equation: 3-oxoisoapionate + ATP = 3-oxoisoapionate 4-phosphate + ADP + H(+)
Participants:
- 3-oxoisoapionate: CHEBI:141353; formula C5H7O6, charge -1; SMILES O=C([O-])C(O)(CO)C(=O)CO
- ATP [ATP(4−)]: CHEBI:30616; formula C10H12N5O13P3, charge -4; SMILES Nc1ncnc2c1ncn2[C@@H]1O[C@H](COP(=O)([O-])OP(=O)([O-])OP(=O)([O-])[O-])[C@@H](O)[C@H]1O
- 3-oxoisoapionate 4-phosphate [3-oxoisoapionate 4-phosphate(3−)]: CHEBI:141357; formula C5H6O9P, charge -3; SMILES O=C([O-])C(O)(CO)C(=O)COP(=O)([O-])[O-]
- ADP [ADP(3−)]: CHEBI:456216; formula C10H12N5O10P2, charge -3; SMILES Nc1ncnc2c1ncn2[C@@H]1O[C@H](COP(=O)([O-])OP(=O)([O-])[O-])[C@@H](O)[C@H]1O
- H(+) [hydron]: CHEBI:15378; formula H, charge 1; SMILES [H+]
Reaction SMILES (left to right): O=C([O-])C(O)(CO)C(=O)CO.NC1=NC=NC2=C1N=CN2[C@@H]1O[C@H](COP(=O)([O-])OP(=O)([O-])OP(=O)([O-])[O-])[C@@H](O)[C@H]1O>>O=C([O-])C(O)(CO)C(=O)COP(=O)([O-])[O-].NC1=NC=NC2=C1N=CN2[C@@H]1O[C@H](COP(=O)([O-])OP(=O)([O-])[O-])[C@@H](O)[C@H]1O.[H+]
Status: approved, chemically balanced.
Cross-references: MetaCyc RXN-20934

Enzymes curated in Swiss-Prot (1 proteins, 1 organisms):
- Paraburkholderia graminis (strain ATCC 700544 / DSM 17151 / LMG 18924 / NCIMB 13744 / C4D1M): oiaK, 3-oxo-isoapionate kinase (B1G889; experimental; PMID:29867142)

Literature: PMID:29867142
